EC 3.1.26.2: ribonuclease alpha

Reaction catalysed:
- Endonucleolytic cleavage to 5'-phosphomonoester
Comments:
- Specific for O-methylated RNA.
Class: Hydrolases (EC 3.-.-.-) > Acting on ester bonds (EC 3.1.-.-) > Endoribonucleases producing 5'-phosphomonoesters (EC 3.1.26.-)
